Pathway: L-isoleucine biosynthesis
Organism: Alkalilimnicola ehrlichii (strain ATCC BAA-1101 / DSM 17681 / MLHE-1)

Class: Amino-acid biosynthesis

Sub-pathway: L-isoleucine from 2-oxobutanoate
Step 2 of 4: Ketol-acid reductoisomerase (NADP(+)), gene ilvC (Mlg_0544), UniProt Q0AB89, EC 1.1.1.86
  (2R)-2,3-dihydroxy-3-methylbutanoate + NADP(+) = (2S)-2-acetolactate + NADPH + H(+) [RHEA:22068]
  (2R,3R)-2,3-dihydroxy-3-methylpentanoate + NADP(+) = (S)-2-ethyl-2-hydroxy-3-oxobutanoate + NADPH + H(+) [RHEA:13493]
  Cofactors: Mg(2+)
  Evidence for the pathway: by sequence model
